Curated chemical-gene interactions, Comparative Toxicogenomics Database
Organism: Echinoidea

Effects on cell and tissue processes:
- the compound results in decreased cell cycle, in Embryo, Nonmammalian (PMID 15182708)

Compound: Pesticides (MeSH D010575)
